MNXR204625: reaction in the MetaNetX namespace

Reaction: PMF [side 1] + Donepezil Metabolite M11 [side 1] = PMF [side 2] + Donepezil Metabolite M11 [side 2]
Mass and charge balanced. Transport between compartments.
Compounds:
- PMF (MNXM01; mnx:PMF), H, charge 1, SMILES [H+]
- Donepezil Metabolite M11 (MNXM1560597; vmhM:dnpz_m11), C29H35NO9, charge 0, SMILES COC1=C(O[C@@H]2O[C@H](C(=O)O)[C@@H](O)[C@H](O)[C@H]2O)C=C2C(=O)C(CC3CCN(CC4=CC=CC=C4)CC3)CC2=C1

The same reaction in each source database:
- VMH DNPZ_M11t2: h [extracellular] + Donepezil Metabolite M11 [extracellular] => h [cytosol] + Donepezil Metabolite M11 [cytosol]
- VMH DNPZ_M11t2pp: h [periplasm] + Donepezil Metabolite M11 [periplasm] => h [cytosol] + Donepezil Metabolite M11 [cytosol]
